Ortholog: sn-glycerol 3-phosphate transport system substrate-binding protein
KEGG ortholog K05813
Symbol: ugpB

Pathways
ABC transporters (map02010)

Functional classification
KEGG Orthology (KO) > Brite Hierarchies > Protein families: signaling and cellular processes > Transporters
Transporters > ABC transporters, prokaryotic type > Saccharide, polyol, and lipid transporters > Putative sn-Glycerol 3-phosphate transporter

Genes in model organisms
Escherichia coli K-12 MG1655: ugpB
Mycobacterium tuberculosis H37Rv: ugpB

Cross-references
COG: COG1653
TC: 3.A.1.1.3

References
Overduin P et al. Nucleotide sequence of the ugp genes of Escherichia coli K-12: homology to the maltose system. Mol Microbiol 2:767-75 (1988) PMID:3062310
Hekstra D and Tommassen J. Functional exchangeability of the ABC proteins of the periplasmic binding protein-dependent transport systems Ugp and Mal of Escherichia coli. J Bacteriol 175:6546-52 (1993) PMID:8407831
